Regulated entity: SOX13
Type: protein
Organism: Homo sapiens
Identifier: Q9UN79
Protein name: Transcription factor SOX-13

Curated causal relations that act on it:
1. FOXC1 (Forkhead box protein C1) increases the expression of SOX13 by transcriptional regulation (indirect).
  Evidence (PMID 31650548): Therefore, FOXC1 is strongly suggested as a pro-metastatic gene in CRC by transcriptionally activating MMP10, SOX4 and SOX14